Text mining of the figure suggests these Mus musculus genes: Cd28, Hif1a, Myc, Mtor, Os

Caption: Basic metabolic pathways in T cells. In the cytosol, glucose is converted into pyruvate via glycolysis. Pyruvate can either be further metabolized into lactate and secreted or enter the tricarboxylic acid (TCA) cycle to generate NADH and FADH2 which get fed into the electron transport chain (ETC) to generate ATP via the process of oxidative phosphorylation. Glucose breakdown intermediates produced during glycolysis can be metabolized via the pentose phosphate pathway donating important building blocks for nucleotide and amino acid synthesis. TCR stimulation induces the expression of several genes involved in glucose transport and metabolism by recruiting the transcription factors c-Myc and hypoxia inducible factor (HIF-1) α via activation of the mechanistic target of rapamycin (mTOR) machinery. In addition to glucose, T cells can also use fatty acids as a source of energy by degrading fatty acids through fatty acid oxidation.
Paper: Metabolic Adaptations of CD4+ T Cells in Inflammatory Disease. Cristina Dumitru, et al. Front Immunol. 2018;9:540. PMC5862799, F2
Pathway figure: Basic metabolic pathways in T cells
